Relations of Homo sapiens SLC12A9 in Comparative Toxicogenomics Database, through Pathway Commons

SLC12A9 is affected by FR900359 [PMID 37730182]; N(alpha)-methyl-L-tryptophan [PMID 31054353]; Zinc deficiency [PMID 22171008]; aflatoxin B1 [PMID 30157460]; benzo[a]pyrene [PMID 27901495]; cisplatin [PMID 27392435]; cyclosporin A [PMID 24907557, 27989131]; doxorubicin [PMID 29803840]; hydrogen peroxide [PMID 18951874]; menadione [PMID 20044591]; nickel atom [PMID 25583101]; ozone [PMID 35430440]; ribonucleotide; sunitinib [PMID 31533062]; theophylline [PMID 18951874]; zidovudine [PMID 24292225]; zinc sulfate [PMID 12756304].